SO1703 regulon
Shewanella sp MR-7, RegPrecise 3

Biological process: Multidrug resistance
Regulator family: TetR
Regulator locus tag: Shewmr7_2643
Regulog: SO1703 - Shewanellaceae
Regulator type: Transcription factor
Regulation mode: repressor
Size: 4 genes in 1 operons
Method: comparative genomics reconstruction; positions are relative to the first gene's start codon

Regulated operons:
Operon SO1703-SO1705-SO1706-SO1707
  Site: TATTCATCAATAGATGAATT at -35 (score 6.6)
  SO1703 (Shewmr7_2643): Transcriptional regulator, TetR family
  SO1705 (Shewmr7_2642): hypothetical HlyD family secretion protein
  SO1706 (Shewmr7_2641): ABC-type multidrug transport system, ATPase component
  SO1707 (Shewmr7_2640): ABC transporter, permease protein, putative
